Organism: Euglena gracilis

Sub-pathway: 7,8-dihydroneopterin triphosphate from GTP
Step 1 of 1: GTP cyclohydrolase 1, UniProt P51597, EC 3.5.4.16
  GTP + H2O = 7,8-dihydroneopterin 3'-triphosphate + formate + H(+) [RHEA:17473]
  Regulation: GTP shows a positive allosteric effect, and tetrahydrobiopterin inhibits the enzyme activity.

Pathway: 7,8-dihydroneopterin triphosphate biosynthesis (cofactor biosynthesis) in Euglena gracilis.
